CALM2 (calmodulin 2 (phosphorylase kinase, delta))
Signalling relations curated in SPIKE. Organism: Homo sapiens.

- Member of: CALM/PK (family)
- Upstream: MYC inhibits (-) CALM2 by transcription regulation. MYC putative target genes [Zeller 2006, PMID 17093053]
- Interacts with: CALD1 (IP) [PMID 16189514]; TCF4 (IP) [PMID 16189514]; H2AX (IP) [PMID 20000738]; NEUROD1 (IP) [PMID 16189514]; MYO6 (IP) [PMID 15037754, 16169070]; GAP43 (IP) [PMID 16189514]; PPEF1 (IP) [PMID 16189514]; RAB3B (IP) [PMID 16189514]; EDF1 (IP) [PMID 16189514]; ESR2 (IP) [PMID 16189514]; RALB (IP) [PMID 16189514]; KCNQ2 (IP) [PMID 16189514]; MRPL20 (IP) [PMID 16169070]; IQCN (IP) [PMID 16189514]